Automatic matches of the figure's words to Homo sapiens gene names (unchecked): PIK3CA, PIK3CG, PIK3R3, PIK3R4, PIK3CB, PIK3CD, PIK3R5, PIK3R6, MAP2K1, MAP2K2, MAPK3, MAPK1, RPS6KB1, RPS6KB2, IRS1, NTRK2, PLCG1, PLCG2, CAMK2B

Caption: Interplay between muscle and brain in BDNF-mediated redox regulation. Resistance exercise induces BDNF generation from CREB and mTor phosphorylation by the Pi3K/AKT signaling pathway. The BDNF release from muscle contraction reaches the brain and binds the TrkB receptor to induce the phosphorylation of different cascades of signaling pathways, which results in the additional secretion of BDNF. Brain BDNF leads to the activation of Nrf2, which regulates the expression of antioxidants molecules. BDNF =brain-derived neurotrophic factor; IGF1 = insulin-like growth factor 1; IGF1R = insulin-like growth factor 1 receptor; Pi3K = phosphatidylinositol 3-kinase; IRS1 = Insulin receptor substrate 1; pAKT = protein kinase B phosphorylated; MEK = mitogen-activated protein kinase; ERK = extracellular signal–regulated kinase; CREB = cAMP-response element-binding protein phosphorylated; mTORC1 = mammalian target of rapamycin complex 1; p70s6k = ribosomal protein S6 kinase beta-1; TrkB = Tropomyosin receptor kinase B; PLCγ = phospholipase C gamma; CamKII = calcium/calmodulin-dependent protein kinase II; ARE = antioxidant response element; pKeap1 = Kelch-like ECH-associated protein 1 phosphorylated; Nrf2 = nuclear factor erythroid 2-related factor 2.
Paper: Effects of Resistance Exercise on Cerebral Redox Regulation and Cognition: An Interplay Between Muscle and Brain. Ricardo A. Pinho, et al. Antioxidants (Basel). 2019 Nov;8(11):529. PMC6912783, F2
Pathway figure: Interplay between muscle and brain in BDNF-mediated redox regulation
